Reaction: NADH (MNXM10) + H(+) (MNXM1) + plastoquinone-9 (MNXM732531) = plastoquinol-9 (MNXM6387) + NAD(+) (MNXM8)
Mass and charge balanced.
Compounds:
- NADH (MNXM10; chebi:57945), C21H27N7O14P2, charge -2, SMILES NC(=O)C1=CN([C@@H]2O[C@H](COP(=O)([O-])OP(=O)([O-])OC[C@H]3O[C@@H](N4C=NC5=C4N=CN=C5N)[C@H](O)[C@@H]3O)[C@@H](O)[C@H]2O)C=CC1
- H(+) (MNXM1; mnx:PROTON), H, charge 1, SMILES [H+]
- plastoquinone-9 (MNXM732531; chebi:28377), C53H80O2, charge 0, SMILES CC(C)=CCC/C(C)=C/CC/C(C)=C/CC/C(C)=C/CC/C(C)=C/CC/C(C)=C/CC/C(C)=C/CC/C(C)=C/CC/C(C)=C/CC1=CC(=O)C(C)=C(C)C1=O
- plastoquinol-9 (MNXM6387; chebi:28026), C53H82O2, charge 0, SMILES CC(C)=CCC/C(C)=C/CC/C(C)=C/CC/C(C)=C/CC/C(C)=C/CC/C(C)=C/CC/C(C)=C/CC/C(C)=C/CC/C(C)=C/CC1=C(O)C(C)=C(C)C(O)=C1
- NAD(+) (MNXM8; chebi:57540), C21H26N7O14P2, charge -1, SMILES NC(=O)C1=CC=C[N+]([C@@H]2O[C@H](COP(=O)([O-])OP(=O)([O-])OC[C@H]3O[C@@H](N4C=NC5=C4N=CN=C5N)[C@H](O)[C@@H]3O)[C@@H](O)[C@H]2O)=C1

The same reaction in each source database:
- ModelSEED: NADH + H+ + Plastoquinone A = NAD + Plastoquinol-9

Names: quinone reductase; DT-diaphorase; NAD(P)H dehydrogenase; NAD(P)H dehydrogenase (quinone); NAD(P)H menadione reductase; NAD(P)H-quinone dehydrogenase; NAD(P)H-quinone oxidoreductase; NAD(P)H2 dehydrogenase (quinone); NAD(P)H: (quinone-acceptor)oxidoreductase; NAD(P)H: menadione oxidoreductase; NAD(P)H:(quinone-acceptor) oxidoreductase; NAD(P)H:quinone oxidoreductase; NADH-menadione reductase; NQO1; NQOR-RXN.c.metaexp.CPD-12829_NAD_NADH_PLASTOQUINONE-9; QR1; dehydrogenase, reduced nicotinamide adenine dinucleotide (phosphate, quinone); diaphorase; flavoprotein NAD(P)H-quinone reductase; menadione oxidoreductase; menadione reductase; naphthoquinone reductase; p-benzoquinone reductase; phylloquinone reductase; reduced NAD(P)H dehydrogenase; reduced nicotinamide-adenine dinucleotide (phosphate) dehydrogenase; viologen accepting pyridine nucleotide oxidoreductase; vitamin K reductase; vitamin-K reductase; NQOR-RXN.d.metaexp.CPD-12829_NAD_NADH_PLASTOQUINONE-9
EC numbers: 1.6.5.2 (NAD(P)H dehydrogenase (quinone))
Source identifiers: ModelSEED rxn36825, ModelSEED rxn36903
MetaNetX MNXR182065
